Threonine and Lysine Metabolism in Escherichia coli S88
Subsystem of iECS88_1305, a genome-scale metabolic model of Escherichia coli S88. It holds 19 reactions and 19 genes.

1. Aspartate kinase (ASPK), EC 2.7.2.4
   L-Aspartate + ATP ⇌ 4-Phospho-L-aspartate + ADP  (cytosol)
   Genes: thrA [ECS88_0002] or metL [ECS88_4391] or lysC [ECS88_4497]

2. Aspartate-semialdehyde dehydrogenase (ASAD), EC 1.2.1.11
   L-Aspartate 4-semialdehyde + Nicotinamide adenine dinucleotide phosphate + Phosphate ⇌ 4-Phospho-L-aspartate + H+ + Nicotinamide adenine dinucleotide phosphate - reduced  (cytosol)
   Genes: asd [ECS88_3831]

3. L-allo-threonine dehydrogenase (ATHRDHr), EC 1.1.1.381
   L-Allo-threonine + Nicotinamide adenine dinucleotide phosphate ⇌ L-2-Amino-3-oxobutanoate + H+ + Nicotinamide adenine dinucleotide phosphate - reduced  (cytosol)
   Genes: ydfG [ECS88_1619]

4. L-2-amino-3-oxobutanoate decarboxylation (spontaneous) (AOBUTDs), EC 1.1.1.381
   L-2-Amino-3-oxobutanoate + H+ → Aminoacetone + CO2  (cytosol)
   Genes: none (spontaneous)

5. Aminopropanol dehydrogenase reversible (APPLDHr), EC 2.3.1.37, 1.1.1.75
   Aminoacetone + H+ + Nicotinamide adenine dinucleotide - reduced ⇌ 1-Aminopropan-2-ol + Nicotinamide adenine dinucleotide  (cytosol)
   Genes: gldA [ECS88_4401]

6. Homoserine dehydrogenase (NADPH) (HSDy), EC 1.1.1.3
   L-Homoserine + Nicotinamide adenine dinucleotide phosphate ⇌ L-Aspartate 4-semialdehyde + H+ + Nicotinamide adenine dinucleotide phosphate - reduced  (cytosol)
   Genes: metL [ECS88_4391] or thrA [ECS88_0002]

7. Dihydrodipicolinate synthase (DHDPS)
   L-Aspartate 4-semialdehyde + Pyruvate → 2,3-Dihydrodipicolinate + 2 H2O + H+  (cytosol)
   Genes: dapA [ECS88_2660]

8. Dihydrodipicolinate reductase (NADPH) (DHDPRy), EC 1.3.1.26
   2,3-Dihydrodipicolinate + H+ + Nicotinamide adenine dinucleotide phosphate - reduced → Nicotinamide adenine dinucleotide phosphate + 2,3,4,5-Tetrahydrodipicolinate  (cytosol)
   Genes: dapB [ECS88_0031]

9. Tetrahydrodipicolinate succinylase (THDPS), EC 2.3.1.117
   H2O + Succinyl-CoA + 2,3,4,5-Tetrahydrodipicolinate → Coenzyme A + N-Succinyl-2-L-amino-6-oxoheptanedioate  (cytosol)
   Genes: dapD [ECS88_0175]

10. Succinyldiaminopimelate transaminase (SDPTA), EC 2.6.1.17
   2-Oxoglutarate + N-Succinyl-LL-2,6-diaminoheptanedioate ⇌ L-Glutamate + N-Succinyl-2-L-amino-6-oxoheptanedioate  (cytosol)
   Genes: argD [ECS88_3750]

11. Homoserine kinase (HSK), EC 2.7.1.39
   ATP + L-Homoserine → ADP + H+ + O-Phospho-L-homoserine  (cytosol)
   Genes: thrB [ECS88_0003]

12. Threonine synthase (THRS), EC 4.2.3.1
   H2O + O-Phospho-L-homoserine → Phosphate + L-Threonine  (cytosol)
   Genes: thrC [ECS88_0004]

13. Threonine aldolase (THRA), EC 4.1.2.5, 4.1.2.48
   L-Threonine → Acetaldehyde + Glycine  (cytosol)
   Genes: glyA [ECS88_2721] or ltaE [ECS88_0891]

14. Phospho-L-threonine phosphatase (periplasmic) (PTHRpp), EC 3.1.3
   H2O + L-Threonine O-3-phosphate → Phosphate + L-Threonine  (periplasm)
   Genes: aphA [ECS88_4544]

15. Succinyl-diaminopimelate desuccinylase (SDPDS), EC 3.5.1.18
   H2O + N-Succinyl-LL-2,6-diaminoheptanedioate → LL-2,6-Diaminoheptanedioate + Succinate  (cytosol)
   Genes: dapE [ECS88_2652]

16. Diaminopimelate epimerase (DAPE), EC 5.1.1.7
   LL-2,6-Diaminoheptanedioate ⇌ Meso-2,6-Diaminoheptanedioate  (cytosol)
   Genes: dapF [ECS88_4235]

17. Diaminopimelate decarboxylase (DAPDC), EC 4.1.1.20
   Meso-2,6-Diaminoheptanedioate + H+ → CO2 + L-Lysine  (cytosol)
   Genes: lysA [ECS88_3135]

18. Lysine decarboxylase (LYSDC), EC 4.1.1.18
   H+ + L-Lysine → 1,5-Diaminopentane + CO2  (cytosol)
   Genes: ldcC [ECS88_0197]

19. L-allo-Threonine Aldolase (THRA2)
   L-Allo-threonine → Acetaldehyde + Glycine  (cytosol)
   Genes: glyA [ECS88_2721] or ltaE [ECS88_0891]